SynGO synapse annotation of Arf4
GO-CAM causal activity model. Organism: Mus musculus.
Rationale: Fig5A-C: decrease of spines (esp mushroom type) and 5D-E mini-amplitude in DG-granule cell synapse of ARF4 heterozygous mice. This is selective for the DG, no effects are observed in CA1 (Fig4). Knockdown of ARF4 also results in a reduction of spine number in cultured neurons which can be reverted by re-expressing AFR4 (Fig9) and overexpression of (GTP-locked) ARF4 increses spine number (Fig8). Together these data suggest that ARF4 regulates the number of mature/mushroom spines.. Experimental description: Figure legend: "Representative dendrites for DG granule cells of WT and Arf4+/2 mice" and M&M "Mixed hippocampal and cortical neuron cultures were prepared from E18-19 mice"
Gene products: Arf4

Annotated activities:
1. activity of Arf4 [RNAi, cell-based assay, confocal microscopy, knockout, patch-clamp recording: PMID 23050017]
   part of: regulation of synapse organization (occurs in glutamatergic synapse (part of hippocampal formation)) [PMID 23050017]